Automatic matches of the figure's words to Homo sapiens gene names (unchecked): ABO, PSD, FYN, RHOA, ROCK2

Caption: Model for Pyk2 action in AD risk. The proposed mechanism for Pyk2 in Aβo-induced AD signaling at the PSD of dendritic spines is illustrated. In the healthy basal state at left, Pyk2 and Fyn activation is limited (black lettering) and Graf1c actively (white lettering) suppresses RhoA signaling to the actin cytoskeleton to maintain synaptic morphology. In AD (right), Aβo binds to PrPC to engage mGluR5 and activate Fyn kinase (white lettering). Fyn phosphorylates Pyk2 kinase (white lettering, orange P) this leads to Pyk2 activation (white lettering), autophosphorylation (red P) and Pyk2 recruitment to the PSD. Pyk2 physically interacts with Graf1c at the PSD, phosphorylates Graf1c (red P) and inactivates Graf1c GAP activity (black lettering). Loss of Graf1c function allows increased active RhoA GTPase and subsequent ROCK2-dependent actin contractility, to retract dendritic spines and cause synapse loss. Human genetic variants at the Pyk2 locus, which have been shown to increase Pyk2 mRNA expression, enhance this pathway and thereby increase AD risk.
Paper: Pyk2 Signaling through Graf1 and RhoA GTPase Is Required for Amyloid-β Oligomer-Triggered Synapse Loss. Suho Lee, et al. J Neurosci. 2019 Mar 6;39(10):1910-1929. PMC6407289, F11
Pathway figure: Model for Pyk2 action in AD risk
